Signalling schematic of the integrated pathway, with EGF and TGFB as the two external stimuli
Identifying therapeutic targets in a combined EGFR–TGFβR signalling cascade using a multiscale agent-based cancer model. Zhihui Wang, et al. Math Med Biol. 2012 Mar;29(1):95-108. PMC3499073, F1

Signalling schematic of the integrated pathway, with EGF and TGFβ as the two external stimuli.
